N-Acetyl-beta-D-glucosaminyl-1,6-beta-D-galactosyl-1,4-N-acetyl-D- glucosaminyl-R (cpd02976) in ModelSEED biochemistry

formula C22H37N2O16R, charge 0, mass 586.0; SMILES *O[C@@H]1O[C@H](CO)[C@@H](O[C@@H]2O[C@H](CO[C@@H]3O[C@H](CO)[C@@H](O)[C@H](O)[C@H]3NC(C)=O)[C@H](O)[C@H](O)[C@H]2O)[C@H](O)[C@H]1NC(C)=O

Synonyms: N-Acetyl-beta-D-glucosaminyl-(1->6)-beta-D-galactosyl-(1->4)-N- acetyl-D-glucosaminyl-R; N-Acetyl-beta-D-glucosaminyl-(1->6)-beta-D-galactosyl-(1->4)-N-acetyl-D-glucosaminyl-R; N-Acetyl-beta-D-glucosaminyl-1,6-beta-D-galactosyl-1,4-N-acetyl-D-glucosaminyl-R; an N-acetyl-beta-D-glucosaminyl-(1->6)-beta-D-galactosyl-(1->4)-N-acetyl-beta-D-glucosaminyl derivative

KEGG C04891; ChEBI 138025

Formed in:
- UDP-N-acetylglucosamine + beta-D-Galactosyl-1,4-N-acetyl-D-glucosaminyl-R <=> UDP + H+ + N-Acetyl-beta-D-glucosaminyl-1,6-beta-D-galactosyl-1,4-N-acetyl-D- glucosaminyl-R (rxn06243, EC 2.4.1.150)
- UDP-N-acetylglucosamine + beta-D-Galactosyl-1,4-N-acetyl-D-glucosaminyl-glycoprotein <=> UDP + H+ + N-Acetyl-beta-D-glucosaminyl-1,6-beta-D-galactosyl-1,4-N-acetyl-D- glucosaminyl-R (rxn49137)